Capecitabine (cpd09280) in ModelSEED biochemistry

formula C15H22FN3O6, charge 0, mass 359.0; SMILES CCCCCOC(=O)Nc1nc(=O)n([C@@H]2O[C@H](C)[C@@H](O)[C@H]2O)cc1F; InChIKey GAGWJHPBXLXJQN-UORFTKCHSA-N

Synonyms: (1-(5-Deoxy-beta-D-ribofuranosyl)-5-fluoro-1,2-dihydro-2-oxo-4- pyrimidinyl)-carbamic acid pentyl ester; (1-(5-Deoxy-beta-D-ribofuranosyl)-5-fluoro-1,2-dihydro-2-oxo-4-pyrimidinyl)-carbamic acid pentyl ester

KEGG C12650

Consumed in:
- Capecitabine => 5'-Deoxy-5-fluorocytidine (rxn11748, EC 3.1.1.1)
- H2O + Capecitabine => CO2 + 5'-Deoxy-5-fluorocytidine + 1-Pentanol (rxn12023, EC 3.1.1.1)